DKHP (cpd02721) in ModelSEED biochemistry

formula C6H8O9P, charge -3, mass 256.0; SMILES O=C([O-])C[C@@H](O)[C@H](O)C(=O)COP(=O)([O-])[O-]; InChIKey OLUPOJQIFXQXIT-CVYQJGLWSA-K

Synonyms: (3R,4S)-3,4-dihydroxy-5-oxo-6-(phosphonatooxy)hexanoate; 2-Deoxy-5-keto-D-gluconic acid 6-phosphate; 2-deoxy-5-keto-D-gluconate 6-phosphate; 2-deoxy-5-keto-D-gluconic acid 6-phosphate; 2-deoxy-5-keto-D-gluconic-acid-6-phosphate; 2-deoxy-6-O-phosphonato-D-threo-hex-5-ulosonate; 5-Dehydro-2-deoxy-D-gluconate 6-phosphate; 5-dehydro-2-deoxy-D-gluconate 6-phosphate

KEGG C04456, C06893; MetaCyc CPD-645; ChEBI 57949; BiGG d5kgp

Formed in:
- ATP + 5-Dehydro-2-deoxy-D-gluconate <=> ADP + H+ + DKHP (rxn03023, EC 2.7.1.92)
- ATP + DKH <=> ADP + H+ + DKHP (rxn03932)
Consumed in:
- DKHP <=> Glycerone-phosphate + 3-Oxopropanoate (rxn01176, EC 4.1.2.29)